1-O-octadecyl-2-acetyl-sn-glycero-3-phosphocholine (cpd39925) in ModelSEED biochemistry

formula C28H58NO7P, charge 0; SMILES CCCCCCCCCCCCCCCCCCOC[C@H](COP(=O)([O-])OCC[N+](C)(C)C)OC(C)=O; InChIKey ZXCIEWBDUAPBJF-MUUNZHRXSA-N

Synonyms: (-)-1-O-octadeyl-2-O-acetyl-sn-glycerylphosphocholine; (2R)-2-acetoxy-3-(octadecyloxy)propyl 2-(trimethylammonio)ethyl phosphate; (2RR)-2-acetoxy-3-(octadecyloxy)propyl 2-(trimethylazaniumyl)ethyl phosphate; (R)-7-(acetyloxy)-4-hydroxy-N,N,N-trimethyl-3,5,9-trioxa-4-phosphaheptaconasan-1-aminium hydroxide inner salt 4-oxide; 1-0-octadecyl 2-0-acetyl sn-glycero-3-phosphorylcholine; 1-O-Octadecyl-platelet-activating factor; 1-O-Stearoyl-2-acetyl-sn-glyceryl-3-phosphorylcholine; 1-O-Stearyl-2-acetyl-sn-glyceryl-3-phosphorylcholine

ChEBI 52450

Formed in:
- Acetyl-CoA + 1-O-octadecyl-sn-glycero-3-phosphocholine <=> CoA + 1-O-octadecyl-2-acetyl-sn-glycero-3-phosphocholine (rxn50705)
Consumed in:
- H2O + 1-O-octadecyl-2-acetyl-sn-glycero-3-phosphocholine => Acetate + H+ + 1-O-octadecyl-sn-glycero-3-phosphocholine (rxn51338)
- H2O + 1-O-octadecyl-2-acetyl-sn-glycero-3-phosphocholine => H+ + Phosphocholine + 1-O-octadecyl-2-acetyl-sn-glycerol (rxn55455)